Text mining of the figure suggests these Homo sapiens genes: NGF, BDNF, MTOR

Caption: Interaction between neurotrophins and VEGF. Binding of neurotrophins like BDNF (brain derived growth factor) and NGF (nerve growth factor) to their respective receptors TrkB/A triggers PI-3kinase/AKT/mTOR pathway and leads to increased expression of HIF-1α protein expression. Activated mTOR leads to the phosphorylation and activation of ribosomal protein S6 kinase (p70S6K) which in turn known to regulate HIF-1α expression at the translational level. HIF-1α then dimerizes with HIF-1β to form HIF complex which translocate to the nucleus and binds to hypoxia response elements and leads to the increased transcription of VEGF (vascular endothelial growth factor) in the brain. NGF: Nerve Growth Factor: BDNF: Brain Derived Growth Factor; TrkB/TrkA: Tropomyosin receptor kinase B/A; PI3K: phosphoinositide 3-kinase; Akt: serine/threonine-specific protein kinase also called as protein kinase B; mTOR: mammalian target of rapamycin; HIF-1α: Hypoxia Inducible Factor-α; HIF-1β: Hypoxia Inducible Factor-β; p70S6K: ribosomal protein S6 kinase; VFGF: Vascular Endothelial Growth Factor
Paper: Novel insights into the effect of vitamin B12 and omega-3 fatty acids on brain function. Richa Rathod, et al. J Biomed Sci. 2016;23:17. PMC4727338, F2
Pathway figure: Interaction between neurotrophins and VEGF
